Pathway figure: EMPA's direct effects on glucose metabolism of db/db hearts
Paper: Empagliflozin Decreases Lactate Generation in an NHE-1 Dependent Fashion and Increases α-Ketoglutarate Synthesis From Palmitate in Type II Diabetic Mouse Hearts. Hong Zhang, et al. Front Cardiovasc Med. 2020;7:592233. PMC7746656, F2

Caption: EMPA's direct effects on glucose metabolism of db/db hearts. EMPA's effects on 13C-labeling in metabolites of glycolysis, lactate generation, pentose phosphate pathway and TCA cycle when hearts were perfused with 5.5 mM 13C glucose; total label % = % metabolite labeled with 13C; ppp = pentose phosphate pathway; DMSO (n = 8), EMPA (n = 8); *P < 0.05.
